Mitochondrial Dysfunction Pathway Alterations Offer Potential Biomarkers and Therapeutic Targets for Ovarian Cancer
Mitochondrial Dysfunction Pathway Alterations Offer Potential Biomarkers and Therapeutic Targets for Ovarian Cancer. Liang Shen, et al. Oxid Med Cell Longev. 2022;2022:5634724. PMC9045977, F3

Mitochondrial generation of ROS. Complexes I, II, and III were located on electron transport chain, which plays a pivotal role in the generation of ROS during the process of oxidative phosphorylation. Reproduced from Li and Zhan [], with permission from Frontiers in publisher open access article, copyright 2019.

Automatic matches of the figure's words to Homo sapiens gene names (unchecked): FES, SOD2, CYC1, LAT
